Automatic matches of the figure's words to Homo sapiens gene names (unchecked): CRH, TLR2, CD44

Caption: P. acnes induces the production of AMP, TLRs, cytokines, PARs, MMP, IL-1a, CAMP, hyaluronate lyase, and porphyrins, resulting in the formation of inflammatory acne lesions. It modulates the differentiation of keratinocytes by inducing keratin 10, filaggrin, and desmocollin 1 expression. It stimulates the sebaceous glands and sebum synthesis via the CRH/CRH receptor pathway. AMP, antimicrobial peptide; CAMP, Christie–Atkins–Munch-Peterson; CRH, corticotropin-releasing hormone; EV, extracellular vesicle; IFNγ, interferon-gamma; IL, interleukin; MMP, matrix metalloproteinase; PAR, protease-activated receptor; TLR, Toll-like receptor.
Paper: Recent advances in understanding Propionibacterium acnes ( Cutibacterium acnes) in acne. Eftychia Platsidaki, et al. F1000Res. 2018;7:F1000 Faculty Rev-1953. PMC6305227, F1
Pathway figure: Propionibacterium acnes: loss of diversity, selection of phylotypes, and its different target activities in acne
